Organism: Shewanella sp. (strain MR-7)

Sub-pathway: ADP-L-glycero-beta-D-manno-heptose from D-glycero-beta-D-manno-heptose 7-phosphate
Step 1 of 4: Bifunctional protein HldE, gene hldE (Shewmr7_0886), UniProt Q0HYC0, EC 2.7.1.167, 2.7.7.70
  D-glycero-beta-D-manno-heptose 7-phosphate + ATP = D-glycero-beta-D-manno-heptose 1,7-bisphosphate + ADP + H(+) [RHEA:27473]
  D-glycero-beta-D-manno-heptose 1-phosphate + ATP + H(+) = ADP-D-glycero-beta-D-manno-heptose + diphosphate [RHEA:27465]
  Function: Catalyzes the phosphorylation of D-glycero-D-manno-heptose 7-phosphate at the C-1 position to selectively form D-glycero-beta-D-manno-heptose-1,7-bisphosphate.
  Function: Catalyzes the ADP transfer from ATP to D-glycero-beta-D-manno-heptose 1-phosphate, yielding ADP-D-glycero-beta-D-manno-heptose.
  Evidence for the pathway: by sequence model
Step 3 of 4: Bifunctional protein HldE, gene hldE (Shewmr7_0886), UniProt Q0HYC0, EC 2.7.1.167, 2.7.7.70
  D-glycero-beta-D-manno-heptose 7-phosphate + ATP = D-glycero-beta-D-manno-heptose 1,7-bisphosphate + ADP + H(+) [RHEA:27473]
  D-glycero-beta-D-manno-heptose 1-phosphate + ATP + H(+) = ADP-D-glycero-beta-D-manno-heptose + diphosphate [RHEA:27465]
  Evidence for the pathway: by sequence model

Pathway: ADP-L-glycero-beta-D-manno-heptose biosynthesis (nucleotide-sugar biosynthesis) in Shewanella sp. (strain MR-7).
